MNXR204450: reaction in the MetaNetX namespace

Reaction: CMP + H2O = alpha-D-Ribose 5-phosphate + cytosine
Mass and charge balanced.

The same reaction in each source database:
- VMH CMPN: Water + CMP => alpha-D-Ribose 5-phosphate + cytosine
